SLC2A14 (Homo sapiens): relations recorded in Comparative Toxicogenomics Database
This database curates links between chemicals and genes. Its gene-to-gene pairs are inferred by rule, often only because both genes are linked to the same chemical, so the cited papers may not show a direct effect.

SLC2A14 has its expression controlled by INS [PMID 28628672].
SLC2A14 has its state changed by AQP7 [PMID 11972053, 32406909]; AQP9 [PMID 11972053, 19341753, 32406909]; AS3MT [PMID 28537708, 32406909]; CTSL [PMID 23968587, 32406909]; GSTO1 [PMID 16930657, 32406909]; PNP [PMID 12928150, 19248796, 32406909]; SLCO1B1 [PMID 16479312, 32406909].
SLC2A14 is affected by 17beta-estradiol [PMID 31614463]; 17beta-hydroxy-5alpha-androstan-3-one [PMID 29581250]; 3-isobutyl-1-methyl-7H-xanthine [PMID 28628672]; 4,4'-sulfonyldiphenol [PMID 28628672, 30616060]; Aflatoxin B2 alpha [PMID 30157460]; FREE Fe [PMID 20368581]; Iron [PMID 20368581]; Lasiocarpine [PMID 32234424, 35690182]; MeIQx [PMID 20816883]; N(alpha)-methyl-L-tryptophan [PMID 31054353]; N-Nitrosopyrrolidine [PMID 32234424, 35690182]; O-methyleugenol [PMID 32234424, 35690182]; Rosiglitazone [PMID 20847119]; Silver [PMID 26014281]; Tungsten carbide [PMID 20105288]; Vitamin D metabolite [PMID 20368581]; aflatoxin B1 [PMID 30157460, 32234424, 35690182]; all-trans-retinoic acid [PMID 33167477]; arsenite(3-) [PMID 32406909]; benzo[a]pyrene [PMID 26238291, 30157460, 32234424, 35690182]; benzo[e]pyrene [PMID 30157460]; bisphenol A [PMID 30903817, 31601247]; cadmium atom [PMID 21120746]; calcitriol [PMID 21592394]; cannabidiol [PMID 31518892].
SLC2A14 is affected by cisplatin [PMID 27392435]; clothianidin [PMID 35690182]; cobalt atom [PMID 20105288]; cobalt dichloride [PMID 20105288]; dexamethasone [PMID 28628672]; dioxygen [PMID 20042640, 26516004]; doxorubicin [PMID 29803840]; gemcitabine [PMID 17039268]; indometacin [PMID 28628672]; leflunomide [PMID 28988120]; methapyrilene [PMID 30157460]; paracetamol [PMID 29067470]; pioglitazone [PMID 20847119]; silicon dioxide [PMID 25895662]; sodium arsenite [PMID 29301061]; tert-butyl hydroperoxide [PMID 20847119]; testosterone [PMID 21592394, 33359661]; testosterone enanthate [PMID 17440010]; troglitazone [PMID 20847119]; urethane [PMID 28818685]; vandetanib [PMID 16052530]; zidovudine [PMID 24292225].
SLC2A14 is in a complex with G3BP1.